Text mining of the figure suggests these Homo sapiens genes: TGFB1, BMP7, MIR200A, TGFBR1, BMPR2, PER1, CCND2, BIRC5, NR1D2, CCND1, CLOCK, CRY1, GLI2, BMAL1, LATS1, PER2, MYC, CRY2, NR1D1, DLG1, PER3, AXIN1, TEAD1, SCRIB, APC, YWHAG, CSNK1E, PPP1CB, APC2, PPP2R2B, PPP1CA, PPP2CA, PPP2R1A

Caption: Pink color represents the core circadian genes, red color represents the miRNAs and blue color represents the miRNAs targeting genes related to hippo signaling pathway. Triangles represent the core gene to connect circadian rhythms and hippo signaling pathway. Parallelogram and V represent the core two models in hippo signaling pathway, respectively.
Paper: Functional annotation of extensively and divergently expressed miRNAs in suprachiasmatic nucleus of ClockΔ19 mutant mice. Yanli Wang, et al. Biosci Rep. 2018 Dec 21;38(6):BSR20180233. PMC6435474, Figure 4
Pathway figure: Functional annotation of extensively and divergently expressed miRNAs in suprachiasmatic nucleus of ClockΔ19 mutant mice
